One subsystem of iECS88_1305, a genome-scale metabolic model of Escherichia coli S88: 1 reaction and 4 genes.

1. Salmochelin S4 Fe III transport via ton system extracellular
   H+ [periplasm] + Salmochelin-S4-Fe-III [extracellular space] => H+ [cytosol] + Salmochelin-S4-Fe-III [periplasm]
   Genes: cirA and tonB and exbD and exbB

Subsystem: Transport Outer Membrane